Organism: Yersinia pseudotuberculosis serotype O:1b (strain IP 31758)

Sub-pathway: S-methyl-5-thio-alpha-D-ribose 1-phosphate from S-methyl-5'-thioadenosine (hydrolase route)
Step 1 of 2: 5'-methylthioadenosine/S-adenosylhomocysteine nucleosidase, gene mtnN (YpsIP31758_3325), UniProt A7FM04, EC 3.2.2.9
  S-adenosyl-L-homocysteine + H2O = S-(5-deoxy-D-ribos-5-yl)-L-homocysteine + adenine [RHEA:17805]
  S-methyl-5'-thioadenosine + H2O = 5-(methylsulfanyl)-D-ribose + adenine [RHEA:13617]
  5'-deoxyadenosine + H2O => 5-deoxy-D-ribose + adenine [RHEA:29859]
  Evidence for the pathway: by sequence model
Step 2 of 2: Methylthioribose kinase, gene mtnK (YpsIP31758_3178), UniProt A7FLL0, EC 2.7.1.100
  5-(methylsulfanyl)-D-ribose + ATP = 5-(methylsulfanyl)-alpha-D-ribose 1-phosphate + ADP + H(+) [RHEA:22312]
  Function: Catalyzes the phosphorylation of methylthioribose into methylthioribose-1-phosphate.
  Evidence for the pathway: by sequence model

Sub-pathway: L-methionine from S-methyl-5-thio-alpha-D-ribose 1-phosphate
Step 1 of 6: Methylthioribose-1-phosphate isomerase, gene mtnA (YpsIP31758_3179), UniProt A7FLL1, EC 5.3.1.23
  5-(methylsulfanyl)-alpha-D-ribose 1-phosphate = 5-(methylsulfanyl)-D-ribulose 1-phosphate [RHEA:19989]
  Evidence for the pathway: by sequence model
Step 2 of 6: Methylthioribulose-1-phosphate dehydratase, gene mtnB (YpsIP31758_3182), UniProt A7FLL4, EC 4.2.1.109
  5-(methylsulfanyl)-D-ribulose 1-phosphate = 5-methylsulfanyl-2,3-dioxopentyl phosphate + H2O [RHEA:15549]
  Cofactors: Zn(2+)
  Evidence for the pathway: by sequence model
Step 3 of 6: Enolase-phosphatase E1, gene mtnC (YpsIP31758_3181), UniProt A7FLL3, EC 3.1.3.77
  5-methylsulfanyl-2,3-dioxopentyl phosphate + H2O = 1,2-dihydroxy-5-(methylsulfanyl)pent-1-en-3-one + phosphate [RHEA:21700]
  Cofactors: Mg(2+)
  Function: Bifunctional enzyme that catalyzes the enolization of 2,3-diketo-5-methylthiopentyl-1-phosphate (DK-MTP-1-P) into the intermediate 2-hydroxy-3-keto-5-methylthiopentenyl-1-phosphate (HK-MTPenyl-1-P), which is then dephosphorylated to form the acireductone 1,2-dihydroxy-3-keto-5-methylthiopentene (DHK-MTPene).
  Evidence for the pathway: by sequence model
Step 4 of 6: Enolase-phosphatase E1, gene mtnC (YpsIP31758_3181), UniProt A7FLL3, EC 3.1.3.77
  5-methylsulfanyl-2,3-dioxopentyl phosphate + H2O = 1,2-dihydroxy-5-(methylsulfanyl)pent-1-en-3-one + phosphate [RHEA:21700]
  Cofactors: Mg(2+)
  Function: Bifunctional enzyme that catalyzes the enolization of 2,3-diketo-5-methylthiopentyl-1-phosphate (DK-MTP-1-P) into the intermediate 2-hydroxy-3-keto-5-methylthiopentenyl-1-phosphate (HK-MTPenyl-1-P), which is then dephosphorylated to form the acireductone 1,2-dihydroxy-3-keto-5-methylthiopentene (DHK-MTPene).
  Evidence for the pathway: by sequence model
Step 5 of 6: Acireductone dioxygenase, gene mtnD (YpsIP31758_3180), UniProt A7FLL2, EC 1.13.11.54, 1.13.11.53
  1,2-dihydroxy-5-(methylsulfanyl)pent-1-en-3-one + O2 = 3-(methylsulfanyl)propanoate + CO + formate + 2 H(+) [RHEA:14161]
  1,2-dihydroxy-5-(methylsulfanyl)pent-1-en-3-one + O2 = 4-methylsulfanyl-2-oxobutanoate + formate + 2 H(+) [RHEA:24504]
  Cofactors: Fe(2+), Ni(2+)
  Evidence for the pathway: by sequence model

Pathway: L-methionine biosynthesis via salvage pathway (amino-acid biosynthesis) in Yersinia pseudotuberculosis serotype O:1b (strain IP 31758).
